Compound: 1,4-beta-D-Mannooligosaccharide
KEGG compound C17207
Also called: [(1->4)-beta-D-Mannosyl]n

## Properties
  Formula: H2O(C6H10O5)n

## Reactions
  1,4-beta-D-Mannan + H2O <=> 1,4-beta-D-Mannooligosaccharide + 1,4-beta-D-Mannan (R08612, EC 3.2.1.78)
  1,4-beta-D-Mannooligosaccharide + H2O <=> D-Mannose + 1,4-beta-D-Mannooligosaccharide (R08614, EC 3.2.1.25)
  1,4-beta-D-Mannooligosaccharide(n) + (n-2) Orthophosphate <=> Mannobiose + (n-2) D-Mannose 1-phosphate (R10811, EC 2.4.1.319)

## Cross-references
  PubChem: 96023616
  ChEBI: 149512
